Reaction: N1-Hydroxy-roquefortine C + [Reduced NADPH---hemoprotein reductase] + Oxygen <=> Roquefortine L + [Oxidized NADPH---hemoprotein reductase] + 2 H2O
KEGG reaction R12445

## Equation
N1-Hydroxy-roquefortine C + [Reduced NADPH---hemoprotein reductase] + Oxygen <=> Roquefortine L + [Oxidized NADPH---hemoprotein reductase] + 2 H2O

## Compounds
- H2O (C00001, H2O)
- Oxygen (C00007, O2)
- [Reduced NADPH---hemoprotein reductase] (C03024)
- [Oxidized NADPH---hemoprotein reductase] (C03161)
- N1-Hydroxy-roquefortine C (C22169, C22H23N5O3)
- Roquefortine L (C22170, C22H21N5O3)

## Substrate-product pairs
- N1-Hydroxy-roquefortine C / Roquefortine L (RC03547)

## Pathways
- Staurosporine biosynthesis (map00404)
- Biosynthesis of secondary metabolites (map01110)

## Enzymes
- (EC 1.14.14.-)

## Orthologs
- mycotoxins biosynthesis FAD-dependent monooxygenase (ROQM, K23890)

## Comment
- flavin-dependent monooxygenase
